DAL4 (SGD:S000001467)
GO-CAM causal activity model. Organism: Saccharomyces cerevisiae S288C.

Annotated activities:
- DAL4 has allantoin:proton symporter activity [mutant phenotype: PMID 385448]
- DAL4 acts in allantoin transport [mutant phenotype: PMID 3549700]
- DAL4 acts in allantoin catabolic process [mutant phenotype: PMID 385448]
Other statements:
- DAL4 (located in fungal-type vacuole) [high throughput direct assay: PMID 26928762]